# MAPRE2 (microtubule associated protein RP/EB family member 2)

Organism: Homo sapiens
Source: PhosphoSitePlus regulatory sites

Modified sites with a known effect (1):
- S236 phosphorylation: SSGSASKsDKDLETQ | process: cell adhesion, inhibited | PMID 23844040

Protein type: Cytoskeletal
UniProt: Q15555
